# Ni-sirohydrochlorin a,c-diamide reductive cyclo-ligase (ADP-forming)
KEGG reaction R11628

Equation:
ATP + Nickel-sirohydrochlorin a,c-diamide + 3 Reduced acceptor + H2O <=> ADP + Orthophosphate + 15,17(3)-Seco-F430-17(3)-acid + 3 Acceptor

Compounds:
* H2O (C00001, H2O)
* ATP (C00002, C10H16N5O13P3)
* ADP (C00008, C10H15N5O10P2)
* Orthophosphate (C00009, H3PO4)
* Acceptor (C00028)
* Reduced acceptor (C00030)
* Nickel-sirohydrochlorin a,c-diamide (C21511, C42H46N6NiO14)
* 15,17(3)-Seco-F430-17(3)-acid (C21512, C42H53N6NiO14)

Pathways:
* Porphyrin metabolism (map00860)
* Metabolic pathways (map01100)
* Biosynthesis of secondary metabolites (map01110)
* Microbial metabolism in diverse environments (map01120)
* Biosynthesis of cofactors (map01240)

Modules:
* Coenzyme F430 biosynthesis, sirohydrochlorin => coenzyme F430 (M00836)

Enzymes:
* Ni-sirohydrochlorin a,c-diamide reductive cyclase (EC 6.3.3.7)

Orthologs:
* Ni-sirohydrochlorin a,c-diamide reductive cyclase subunit CfbC (cfbC, K21610)
* Ni-sirohydrochlorin a,c-diamide reductive cyclase subunit CfbD (cfbD, K21611)

Comment:
* nickel-sirohydrochlorin a,c-diamide reductase

Cross-references:
* RHEA: 52903
